Curated chemical-gene interactions, Comparative Toxicogenomics Database
Organism: Mus musculus

The compound results in increased expression of mRNA:
- Tyr (PMID 21071833)

Effects on cell and tissue processes:
- the compound inhibits the reaction [INS protein results in increased establishment of protein localization to plasma membrane], in 3T3-L1 Cells (PMID 30591588)
- the compound inhibits the reaction [[INS protein results in increased establishment of protein localization to plasma membrane] which affects the localization of SLC2A4 protein], in 3T3-L1 Cells (PMID 30591588)

Compound: Homoharringtonine (MeSH D000077863)
